Bmp8a (MGI:MGI:104515)
Organism: Mus musculus
Type: Gene Ontology causal activity model

Annotated activities:
- Bmp8a has cytokine activity [PMID 9463357]
- Bmp8a acts causally upstream of or within spermatogenesis [PMID 9463357]
- Bmp8a acts causally upstream of or within germ cell development [PMID 10894154]
- Bmp8a acts causally upstream of or within transforming growth factor beta receptor signaling pathway [PMID 9463357]